Cdc48 is the driving force in the targeting of the ER-substrates to the 26S-proteasome

Organism: Plasmodium falciparum 3D7
Source: Malaria Parasite Metabolic Pathways (MPMP)

Roles in the map and the genes that fill them:
- CDC48 (EC 3.6.4.6): PF3D7_0711000 (AAA family ATPase, CDC48 subfamily)
- Dsk2: PF3D7_1113400 (ubiquitin domain-containing protein DSK2, putative)
- Npl4: PF3D7_0507700 (nuclear protein localization protein 4, putative)
- Otu1 (EC 3.4.22.-): PF3D7_0923100 (OTU-like cysteine protease, putative); PF3D7_1031400 (OTU-like cysteine protease)
- Rad23: PF3D7_1011700 (DNA repair protein RAD23, putative)
- Ub: PF3D7_0815700 (apicoplast ubiquitin-like protein aubl); PF3D7_0922100 (ubiquitin-like protein, putative); PF3D7_1132000 (ubiquitin-like protein, putative); PF3D7_1314800 (ubiquitin-like protein, putative); PF3D7_1365900 (ubiquitin-60S ribosomal protein L40)
- Ufd1: PF3D7_0524800 (ubiquitin fusion degradation protein 1, putative)
- Ufd2 (EC 6.3.2.19): PF3D7_0826500 (ubiquitin conjugation factor E4 B, putative)

Category: Biochemistry > Post-translational - Ubiquitin-dependent processes
